Pathway figure: Four major signaling pathways in the postsynaptic region of a neuron that combine to form a local signaling network
Paper: Complexity in Biological Signaling Systems. Gezhi Weng, et al. Science. ;284(5411):92-96. PMC3773983, F2
Automatic matches of the figure's words to Homo sapiens gene names (unchecked): BDNF, GRB2, MAPK1

Caption: Four major signaling pathways in the postsynaptic region of a neuron that combine to form a local signaling network. The major linear routes of signal flow are depicted by the thick arrows of four different colors: orange [phospholipase C (PLC) pathway], pink (Ras pathway), green (adenylyl cyclase pathway), and blue [Ca2+/calmodulin (CaM) pathway]. The interactions between different pathways are represented by black lines with arrow (representing activation) or a dot (representing inhibition). Although most major interactions in the network are shown, these connections are not meant to be all-inclusive; additional connections could exist. The three-colored background represents three different cell compartments: the plasma membrane (light yellow), cytosol (light blue), and nucleus (light green). Some of the signaling proteins that translocate between different compartments are shown in both compartments. Examples include MAP kinase, which when activated translocates from the cytoplasm to the nucleus to phosphorylate and activate transcription factors; and the transcription factor CREB, which upon phosphorylation by protein kinase A (PKA) translocates to the nucleus.
